GMIP (Homo sapiens): relations recorded in Comparative Toxicogenomics Database

GMIP is affected by 4,4'-sulfonyldiphenol [PMID 31601247]; FR900359 [PMID 37730182]; Lactic Acid [PMID 30851411]; N(alpha)-methyl-L-tryptophan [PMID 31054353]; N,N,N',N'-tetrakis(2-pyridylmethyl)ethylenediamine [PMID 12756304]; Resveratrol [PMID 23557933]; acrylamide [PMID 28959563, 32763439]; aflatoxin B1 [PMID 19770486, 22100608]; all-trans-retinoic acid [PMID 20488242, 33167477]; aristolochic acid A [PMID 33212167]; benzo[a]pyrene [PMID 19770486, 21715664, 27901495, 32234424]; caffeine [PMID 35688186]; cobalt dichloride [PMID 19320972]; copper(II) sulfate [PMID 19549813]; coumarin [PMID 35688186]; cyclosporin A [PMID 25562108]; deguelin [PMID 33512557]; diazinon [PMID 22964155]; doxorubicin [PMID 29803840]; nickel atom [PMID 24768652, 25583101]; ozone [PMID 35430440]; rotenone [PMID 33512557]; sunitinib [PMID 31533062]; thifluzamide [PMID 33512557]; urethane [PMID 28818685].
GMIP is affected by valproic acid [PMID 17963808, 25979313, 29154799].